Organism: Homo sapiens

Regulation collected from pathway and interaction resources:
1. FOXL2 (Forkhead box protein L2) activates [this gene product] [SPIKE; PMID 17360647]
2. AR (Androgen receptor) regulates transcription of [this gene product] [HTRIdb; PMID 20610535]
3. ATF4 (Cyclic AMP-dependent transcription factor ATF-4) induces transcription of [this gene product] [CytReg; PMID 16931790]
4. NFKB1 (Nuclear factor NF-kappa-B p105 subunit) induces transcription of [this gene product] [CytReg, KEGG, RegNetwork, TFactS, TRED, TRRD, DoRothEA confidence A; PMID 15722553]
5. PPARG (Peroxisome proliferator-activated receptor gamma) induces transcription of [this gene product] [CytReg; PMID 27512010]
6. RELA (Transcription factor p65) induces transcription of [this gene product] [CytReg, HOCOMOCO, JASPAR, KEGG, RegNetwork, TRED, DoRothEA confidence A; PMID 15722553]
7. XBP1 (X-box-binding protein 1) induces transcription of [this gene product] [CytReg; PMID 16931790]
8. Transcription factors without a cited paper, each regulates transcription of [this gene product]: FOXL2 [TFe, DoRothEA confidence A]; REL [JASPAR, RegNetwork, TRED, DoRothEA confidence C]

Intercellular roles and location: extracellular, ligand, secreted
SIGNOR pathways: Chemokines PDAC; iCAF signaling in PDAC

Target: CXCL3
Identifier: P19876
Protein name: C-X-C motif chemokine 3